Pathway: polypeptide chain elongation
Organism: Mannheimia succiniciproducens (strain KCTC 0769BP / MBEL55E)

Class: Protein biosynthesis

Member: Elongation factor P, gene efp (MS0508), UniProt Q65V95
  Location: Cytoplasm
  Function: Involved in peptide bond synthesis. Alleviates ribosome stalling that occurs when 3 or more consecutive Pro residues or the sequence PPG is present in a protein, possibly by augmenting the peptidyl transferase activity of the ribosome. Modification of Lys-38 is required for alleviation.
  Evidence for the pathway: by sequence model
